A drug

Properties:
  Type: Gene therapy product

Efficacy:
  Antineoplastic

Name of this drug: Vocimagene amiretrorepvec (USAN/INN)
KEGG drug D10328

Cross-references:
  CAS: 1300724-82-6
  PubChem: 163312358
